Reaction: sucrose (MNXM1104180) + phosphate (MNXM9) = beta-D-fructose (MNXM1364098) + alpha-D-glucose 1-phosphate (MNXM1364214)
Mass and charge balanced.
Compounds:
- sucrose (MNXM1104180; chebi:17992), C12H22O11, charge 0, SMILES OC[C@H]1O[C@@](CO)(O[C@H]2O[C@H](CO)[C@@H](O)[C@H](O)[C@H]2O)[C@@H](O)[C@@H]1O
- phosphate (MNXM9; chebi:43474), HO4P, charge -2, SMILES [H]OP(=O)([O-])[O-]
- beta-D-fructose (MNXM1364098; chebi:28645), C6H12O6, charge 0, SMILES OC[C@H]1O[C@](O)(CO)[C@@H](O)[C@@H]1O
- alpha-D-glucose 1-phosphate (MNXM1364214; chebi:58601), C6H11O9P, charge -2, SMILES O=P([O-])([O-])O[C@H]1O[C@H](CO)[C@@H](O)[C@H](O)[C@H]1O

The same reaction in each source database:
- MetaCyc: sucrose + phosphate => beta-D-fructofuranose + alpha-D-glucopyranose 1-phosphate
- ModelSEED: Phosphate + Sucrose = Glucose-1-phosphate + beta-D-Fructose

Names: disaccharide glucosyltransferase; SUCROSE-PHOSPHORYLASE-RXN.c; sucrose glucosyltransferase; sucrose phosphorylase; sucrose:phosphate alpha-D-glucosyltransferase
EC numbers: 2.4.1.7 (sucrose phosphorylase)
Source identifiers: MetaCyc SUCROSE-PHOSPHORYLASE-RXN, ModelSEED rxn27255
MetaNetX MNXR123893
